Organism: Streptococcus gordonii str. Challis substr. CH1
Source: RegPrecise 3
Regulator type: RNA regulatory element
Size: 11 genes in 3 operons
Method: comparative genomics reconstruction; positions are relative to the first gene's start codon

Regulated operons:
Operon trpE-trpG-trpD-trpC-trpF-trpB-trpA
  Element: AATACCCAGCAGAAG... at -402 (score 79.1)
  trpE (SGO_0657): Anthranilate synthase, aminase component (EC 4.1.3.27) # TrpAa
  trpG (SGO_0658): Anthranilate synthase, amidotransferase component (EC 4.1.3.27) @ Para-aminobenzoate synthase, amidotransferase component (EC 2.6.1.85) # TrpAb@PabAb
  trpD (SGO_0659): Anthranilate phosphoribosyltransferase (EC 2.4.2.18)
  trpC (SGO_0660): Indole-3-glycerol phosphate synthase (EC 4.1.1.48)
  trpF (SGO_0661): Phosphoribosylanthranilate isomerase (EC 5.3.1.24)
  trpB (SGO_0662): Tryptophan synthase beta chain (EC 4.2.1.20)
  trpA (SGO_0663): Tryptophan synthase alpha chain (EC 4.2.1.20)
Operon trpX-trpY-trpZ
  Element: GTAATTTACTGATAA... at -278 (score 39.4)
  trpX (SGO_0856): Predicted ABC transporter for tryptophane, substrate-binding protein TrpX
  trpY (SGO_0857): Predicted ABC transporter for tryptophane, permease protein TrpY
  trpZ (SGO_0858): Predicted ABC transporter for tryptophane, ATP-binding protein TrpZ
Operon trpB2
  Element: TAAATCATCAGAAAA... at -289 (score 101.5)
  trpB2 (SGO_0656): Tryptophan synthase beta chain (EC 4.2.1.20)

Regulon: T-box(Trp) regulon
Biological process: Amino acid metabolism
Effector: Trp-tRNA
Regulator family: RF00230
Regulog: T-box(Trp) - Streptococcaceae
